Candidate Homo sapiens genes, from OCR of the figure and alias matching: PRKAA1, PRKAB2, WDTC1, PRKAB1, PRKAA2, PRKAG1, PRKAG3, PRKAG2

Caption: The interaction between NAD+ and ATP during Wallerian degeneration. (A) Increase of the AMP/ATP ration indicates low cellular energy level, and would induce the activation of AMPKK, which would further catalyze the phosphorylation of AMPK. (B) NAD+ is required for ATP generation, while ATP is one substrate of NAD synthesis from nicotinamide. (C) the proposed molecular pathway participated in axon degeneration.
Paper: NAD and axon degeneration. Jing Wang, et al. Cell Adh Migr. 2009 Jan-Mar;3(1):77-87. PMC2675153, F5
Pathway figure: The interaction between NAD+ and ATP during Wallerian degeneration
